# maltose 1-epimerase
KEGG reaction R07319

[Equation]
alpha-Maltose <=> beta-Maltose

[Compounds]
- alpha-Maltose (C00897, C12H22O11)
- beta-Maltose (C01971, C12H22O11)

[Substrate-product pairs]
- alpha-Maltose / beta-Maltose (RC00563)

[Enzymes]
- maltose epimerase (EC 5.1.3.21)

[Cross-references]
- RHEA: 21231
